L-arginine degradation via AST pathway in Salmonella heidelberg (strain SL476)

Class: Amino-acid degradation

Sub-pathway: L-glutamate and succinate from L-arginine
Step 1 of 5: Arginine N-succinyltransferase, gene astA (SeHA_C1431), UniProt B4TGE1, EC 2.3.1.109
  succinyl-CoA + L-arginine = N(2)-succinyl-L-arginine + CoA + H(+) [RHEA:15185]
  Evidence for the pathway: by sequence model
Step 2 of 5: N-succinylarginine dihydrolase, gene astB (SeHA_C1433), UniProt B4TGE3, EC 3.5.3.23
  N(2)-succinyl-L-arginine + 2 H2O + 2 H(+) = N(2)-succinyl-L-ornithine + 2 NH4(+) + CO2 [RHEA:19533]
  Evidence for the pathway: by sequence model
Step 3 of 5: Succinylornithine transaminase, gene astC (SeHA_C1430), UniProt B4TGE0, EC 2.6.1.81
  N(2)-succinyl-L-ornithine + 2-oxoglutarate = N-succinyl-L-glutamate 5-semialdehyde + L-glutamate [RHEA:16953]
  Cofactors: pyridoxal 5'-phosphate
  Evidence for the pathway: by sequence model
Step 4 of 5: N-succinylglutamate 5-semialdehyde dehydrogenase, gene astD (SeHA_C1432), UniProt B4TGE2, EC 1.2.1.71
  N-succinyl-L-glutamate 5-semialdehyde + NAD(+) + H2O = N-succinyl-L-glutamate + NADH + 2 H(+) [RHEA:10812]
  Function: Catalyzes the NAD-dependent reduction of succinylglutamate semialdehyde into succinylglutamate.
  Evidence for the pathway: by sequence model
Step 5 of 5: Succinylglutamate desuccinylase, gene astE (SeHA_C1434), UniProt B4TGE4, EC 3.5.1.96
  N-succinyl-L-glutamate + H2O = L-glutamate + succinate [RHEA:15169]
  Cofactors: Zn(2+)
  Evidence for the pathway: by sequence model
